# ARHGEF1
Type: protein
Organism: Homo sapiens
Identifier: Q92888
Protein name: Rho guanine nucleotide exchange factor 1

Targets:
1. ARHGEF1 up-regulates RHOA as a guanine nucleotide exchange factor. PMID 10836144
2. ARHGEF1 up-regulates the activity of RHOA as a guanine nucleotide exchange factor. PMID 32203420